OptFlux repository model iCAC490: cysteine and methionine metabolism
Organism: Clostridium acetobutylicum ATCC 824
13 reactions and 1 gene.

reaction | equation | compartment | EC | gene rule | PMID
L-Serine hydro-lyase | L-Serine ⇌ H2O + 2-Aminoacrylate|2-Aminoacrylate|Dehydroalanine | cytoplasm | 4.3.1.17 | Unassigned | -
O-acetyl-L-homoserine:hydrogen sulfide | Hydrogen sulfide + O-Acetyl-L-homoserine → Acetate + 0.3 H+ + L-Homocysteine | cytoplasm | 2.5.1.49 | Unassigned | -
O4-succinyl-L-homoserine:hydrogen sulfide | Hydrogen sulfide + O-Succinyl-L-homoserine ⇌ Succinate + 0.25 H+ + L-Homocysteine | cytoplasm | 2.5.1.48, 2.5.1.- | Unassigned | -
Methylthioadenosine methylthioribohydrolase | H2O + 0.01 H+ + 5'-Methylthioadenosine ⇌ Adenine + 5-Methylthio-D-ribose | cytoplasm | 3.2.2.9, 3.2.2.16 | Unassigned | -
O-acetyl-L-homoserine acetate-lyase (L-homocysteine forming) | H+ + Thiosulfate + Thioredoxin + O-Acetyl-L-homoserine → Acetate + Sulfite + L-Homocysteine + Thioredoxin disulfide | cytoplasm | - | Unassigned | -
L-Cystine L-Cysteine-lyase (deaminating) | H2O + 0.99 H+ + L-Cystine ⇌ NH3 + Pyruvate + Thiocysteine | cytoplasm | 4.4.1.1, 4.4.1.8 | Unassigned | -
L-Cysteate:2-oxoglutarate aminotransferase | 2-Oxoglutarate + L-Cysteate ⇌ L-Glutamate + 3-Sulfopyruvate|3-Sulfopyruvate|3-Sulfopyruvic acid | cytoplasm | 2.6.1.1 | Unassigned | -
L-Cysteine:2-oxoglutarate aminotransferase | 2-Oxoglutarate + L-Cysteine ⇌ L-Glutamate + 0.01 H+ + Mercaptopyruvate | cytoplasm | 2.6.1.1 | Unassigned | -
3-Sulfino-L-alanine:2-oxoglutarate aminotransferase | 2-Oxoglutarate + 3-Sulfino-L-alanine ⇌ L-Glutamate + 3-Sulfinylpyruvate | cytoplasm | 2.6.1.1 | Unassigned | -
3-Mercaptolactate:NAD+ oxidoreductase | NAD+ + 3-Mercaptolactate ⇌ NADH + H+ + Mercaptopyruvate | cytoplasm | 1.1.1.27 | Unassigned | -
S-Adenosyl-L-methionine:DNA (cytosine-5-)-methyltransferase | S-Adenosyl-L-methionine + DNA cytosine ⇌ S-Adenosyl-L-homocysteine + DNA 5-methylcytosine | cytoplasm | 2.1.1.37 | Unassigned | -
O3-acetyl-L-serine:thiosulfate 2-amino-2-carboxyethyltransferase | H+ + Thiosulfate + Thioredoxin + O-Acetyl-L-serine → Acetate + Sulfite + L-Cysteine + Thioredoxin disulfide | cytoplasm | 2.5.1.47, 2.5.1.49 | Unassigned | -
O-Acetyl-L-homoserine succinate-lyase (adding cysteine) | L-Cysteine + O-Acetyl-L-homoserine → Acetate + 1.01 H+ + Cystathionine | cytoplasm | 2.5.1.48 | Unassigned | -